hydroxygenkwanin
Mus musculus, Comparative Toxicogenomics Database, MeSH C051414

Hydroxygenkwanin results in decreased expression of mRNA:
- Arg1, Chil3, Mrc1 (PMID 38719169)

Hydroxygenkwanin results in increased expression of mRNA:
- Nos2, Ptgs2, Tnf (PMID 38719169)

Interactions in context:
- hydroxygenkwanin affects the reaction [IL4 protein affects the expression of ARG1 mRNA] (PMID 38719169)
- hydroxygenkwanin affects the reaction [IL4 protein affects the expression of ARG1 protein] (PMID 38719169)
- hydroxygenkwanin affects the reaction [Lipopolysaccharides affects the expression of CD86 protein] (PMID 38719169)
- hydroxygenkwanin affects the reaction [IL4 protein affects the secretion of IL10 protein] (PMID 38719169)
- hydroxygenkwanin affects the reaction [Lipopolysaccharides affects the expression of IL1B mRNA] (PMID 38719169)
- hydroxygenkwanin affects the reaction [Lipopolysaccharides affects the secretion of IL1B protein] (PMID 38719169)
- hydroxygenkwanin affects the reaction [IL4 protein affects the expression of MRC1 mRNA] (PMID 38719169)
- hydroxygenkwanin affects the reaction [IL4 protein affects the expression of MRC1 protein] (PMID 38719169)
- hydroxygenkwanin affects the reaction [IL4 protein affects the secretion of TGFB1 protein] (PMID 38719169)
- hydroxygenkwanin affects the reaction [Lipopolysaccharides affects the expression of IL6 mRNA] (PMID 38719169)
- hydroxygenkwanin affects the reaction [Lipopolysaccharides affects the secretion of IL6 protein] (PMID 38719169)
- hydroxygenkwanin affects the reaction [Lipopolysaccharides affects the expression of NOS2 mRNA] (PMID 38719169)
- hydroxygenkwanin affects the reaction [Lipopolysaccharides affects the expression of NOS2 protein] (PMID 38719169)
- hydroxygenkwanin affects the reaction [Lipopolysaccharides affects the phosphorylation of RELA protein] (PMID 38719169)
- hydroxygenkwanin affects the reaction [Lipopolysaccharides affects the secretion of TNF protein] (PMID 38719169)

Effects on cell and tissue processes:
- hydroxygenkwanin results in increased apoptotic process, in Colon, Cell Line, Tumor (PMID 38719169)
- hydroxygenkwanin results in decreased cell chemotaxis, in Colon, Cell Line, Tumor (PMID 38719169)
- hydroxygenkwanin results in decreased cell population proliferation, in Colon, Cell Line, Tumor (PMID 38719169)
- hydroxygenkwanin results in decreased cellular metabolic process, in Colon, Cell Line, Tumor (PMID 38719169)
- hydroxygenkwanin affects macrophage activation, in Colon, Cell Line, Tumor, Macrophages (PMID 38719169)
- hydroxygenkwanin affects macrophage activation, in Ascitic Fluid, Macrophages (PMID 38719169)
- hydroxygenkwanin affects T cell proliferation involved in immune response, in Ascitic Fluid, T-Lymphocytes (PMID 38719169)
- hydroxygenkwanin affects T cell proliferation involved in immune response, in Spleen, T-Lymphocytes (PMID 38719169)
- hydroxygenkwanin affects T cell proliferation involved in immune response, in Blood, T-Lymphocytes (PMID 38719169)
- hydroxygenkwanin affects T cell proliferation involved in immune response, in Colon, Cell Line, Tumor, T-Lymphocytes (PMID 38719169)
- hydroxygenkwanin results in decreased wound healing, spreading of cells, in Colon, Cell Line, Tumor (PMID 38719169)
